Category: axl
Organism: Homo sapiens
Source: Almen2009, functional category of intercellular communication
Parent category: receptor

Members (3):
1. AXL, MERTK, TYRO3